Possible Homo sapiens genes, matched automatically to the figure's text: FER, PPOX, FDPS, FES, MSX2, MATN1, CNOT11

Caption: Carotenoid biosynthetic pathways. Carotenoid pathways are branches of the general isoprenoid pathway. In nature, two distinctive routes to carotenoid structures are known. C40 pathways, which start from the head-to-head condensation of two molecules of GGPP, are found in a variety of plant and microbial species. C30 pathways, which begin with the condensation of two molecules of FPP, have been identified only in a small number of bacterial species. The enzyme CrtE is a bacterial GGPP synthase; CrtM and CrtB are bacterial carotenoid synthases; CrtN and CrtI are bacterial carotenoid desaturases. PP, pyrophosphate; GPP, geranylpyrophosphate.
Paper: Evolution of the C30 Carotenoid Synthase CrtM for Function in a C40 Pathway. Daisuke Umeno, et al. J Bacteriol. 2002 Dec;184(23):6690-6699. PMC135437, F1
Pathway figure: Carotenoid biosynthetic pathways
